2,3,5-(triglutathion-S-yl)hydroquinone
Homo sapiens, Comparative Toxicogenomics Database, MeSH C078765

2,3,5-(triglutathion-S-yl)hydroquinone results in increased ADP-ribosylation of protein:
- AARS2, ABCF1, ABT1, ACO1, ACTB, ACTN4, ADD3, AGRN, AHCY, ALDH1A1, AMPD2, AP1G1, AP2M1, API5, APMAP, ARFGAP2, ARHGAP29, ARHGEF1, ASAP1, ASAP2, ATP5PO, ATXN2, ATXN2L, BCLAF1, CACYBP, CAMSAP1, CAMSAP2, CAMSAP3, CARS1, CAVIN1, CAVIN3, CC2D1A, CCAR1, CCT7, CDC27, CDC42BPB, CDC5L, CDC73, CDK11A, CDKN2AIP, CEP170, CEP85, CFL1, CHERP, CHTF8, CIT, CKAP5, CLASP1, CLPX, CNOT10, CNOT3, COBLL1, CS, DARS2, DBT, DCDC2, DDRGK1, DDX10, DDX21, DDX23, DDX28, DDX42, DDX52, DHX15, DHX16, DHX9, DLAT, DNAJC2, DNMT1, DYNC1H1, ECPAS, ECSIT, EEF2, EFTUD2, EHHADH, EIF5B, EML4, EPS8, EWSR1, EXOC1, EXOC7, FASTKD2, FHDC1, FSD1, FTSJ3, GADD45GIP1, GALNT7, GAPDH, GIT2, GPD2, GPX1, GRSF1, GTF2B, GTF2I, GTF3C5, H1-3, H1-4, H2AC12, H2AC6, HADHA, HKDC1, HNRNPC, HNRNPK, HNRNPM, HNRNPU, HSP90AA1, HSPA8, HSPD1, KIAA1217, KIF2C, LARP7, LEMD3, LETM1, LMNA, LRPPRC, LRRC40, LSM14A, LSM14B, LUZP1, MAP3K20, MAP4, MAP4K5, MAP7, MAP7D3, MARK3, MATR3, MKI67, MORC4, MRPL1, MRPL15, MRPL39, MRPL4, MRPL45, MRPS22, MRPS26, MRPS31, MRPS35, MRPS9, MTREX, MTSS2, MYH9, MYO19, MYO1C, MYO9B, NAA16, NAA25, NARS1, NAV1, NUCLEOLIN, NDUFA9 (PMID 31165168)
- NDUFS1, NDUFS2, NDUFS3, NDUFS7, NDUFV1, NHSL3, NOC3L, NPM1, NUFIP2, NUP153, OGDH, OTUD4, PATL1, PELP1, PHLDB1, PKM, PKN2, PLEKHA5, PLEKHA6, PPFIA1, PPP1R12A, PRDX1, PRDX3, PRIM2, PRKAR2A, PRKDC, PRMT1, PRPF19, PRPF3, PRPF31, PRPF6, PRRC2C, PSIP1, PSPC1, PTBP1, PTCD3, PUM2, PXDN, PYM1, RAB14, RALY, RANBP2, RANGAP1, RBM10, RBM19, RBM25, RBM27, RBM39, RBM42, RBM6, RBMX, RCC1, RHOA, RPL3, RPL35, RPRD1A, RPS17, RRBP1, SAFB2, SAMM50, SBF1, SCAF8, SCCPDH, SEC11A, SEPTIN9, SF1, SF3A3, SF3B4, SHMT2, SLC25A12, SLC25A13, SMG6, SNRNP70, SNRPD1, SNRPD3, SNW1, SPATS2, SPATS2L, SPCS2, SPECC1L, SPTBN1, SRC, SRGAP2, SRSF3, SSB, STAT1, STXBP1, SUZ12, TAGLN2, TANC1, TAOK1, TAOK3, TBC1D5, TCP1, TGFBI, THRAP3, TIAL1, TIMM17B, TIMM23, TLN1, TMPO, TNPO3, TOMM22, TOP1, TP53BP2, TPP2, TPX2, TRIP12, TRIR, TRMT10C, TRMT1L, TSC2, TTK, TUT7, UBA1, UBAP2L, UBTF, UQCRFS1, USP10, UTP14A, VASP, VIM, VPS11, WARS2, WBP11, WDHD1, XRCC5, XRN2, ZFR, ZGPAT, ZNF598 (PMID 31165168)

2,3,5-(triglutathion-S-yl)hydroquinone results in decreased ADP-ribosylation of protein:
- AFDN, AHNAK, AKAP13, ALB, ANKRD17, AP3D1, ARFIP1, ARHGEF2, CALR, CAPRIN1, CDC42BPB, CEP170, CHD1L, CKAP4, COL4A2, CPD, CSTA, CTNND1, DIDO1, DOCK7, DSP, ECPAS, EIF2AK2, EIF4G1, EIF4G3, EIF5B, FAM120A, FMNL2, FRYL, FXR1, GCDH, GCN1, GOLGA1, HDLBP, HELZ, HLTF, HNRNPUL1, HRNR, IGKC, IQGAP1, KIF11, KIF2A, KRT15, KRT3, KRT6B, KRT79, KRT9, MAP4, MCCC1, MCCC2, MKI67, MMP14, MSH6, MTCL2, MTHFD1, MVP, MYO1B, MYO1E, MYO6, NEMF, NMT1, NUP214, PAICS, PARP1, PCBP1, PDS5A, PRPF6, PRRC2C, PTPN23, RFC1, RPS15, RPS27, SBF1, SCYL2, SNX1, SPATS2L, SRGAP1, STAU1, STAU2, TGM3, TJP1, TOMM22, TOP1, TOP3A, TRIM28, TRIO, TRIP12, UBTF, UGP2, USP10 (PMID 31165168)

2,3,5-(triglutathion-S-yl)hydroquinone results in increased cleavage of protein:
- CASP3, CASP7, CASP8, CASP9 (PMID 22523229)

2,3,5-(triglutathion-S-yl)hydroquinone results in decreased expression of protein modified form:
- GSK3B, NFE2L2 (PMID 30703377)

2,3,5-(triglutathion-S-yl)hydroquinone results in increased expression of protein modified form:
- H2AX, PARP1 (PMID 22523229)

2,3,5-(triglutathion-S-yl)hydroquinone results in increased phosphorylation of protein:
- H2AX (PMID 21135414)

2,3,5-(triglutathion-S-yl)hydroquinone results in increased expression of mRNA:
- HMOX1 (PMID 30703377)

2,3,5-(triglutathion-S-yl)hydroquinone results in decreased expression of mRNA:
- NFE2L2 (PMID 30703377)

2,3,5-(triglutathion-S-yl)hydroquinone results in increased expression of protein:
- NFE2L2 (PMID 30703377)

2,3,5-(triglutathion-S-yl)hydroquinone affects the expression of mRNA:
- NQO1 (PMID 30703377)

2,3,5-(triglutathion-S-yl)hydroquinone results in increased activity of protein:
- PARP1 (PMID 24752504)

Interactions in context:
- N-(oxo-5,6-dihydrophenanthridin-2-yl)-N,N-dimethylacetamide hydrochloride inhibits the reaction [2,3,5-(triglutathion-S-yl)hydroquinone results in increased cleavage of CASP3 protein] (PMID 22523229)
- PARP1 protein promotes the reaction [2,3,5-(triglutathion-S-yl)hydroquinone results in increased cleavage of CASP3 protein] (PMID 22523229)
- N-(oxo-5,6-dihydrophenanthridin-2-yl)-N,N-dimethylacetamide hydrochloride inhibits the reaction [2,3,5-(triglutathion-S-yl)hydroquinone results in increased cleavage of CASP7 protein] (PMID 22523229)
- N-(oxo-5,6-dihydrophenanthridin-2-yl)-N,N-dimethylacetamide hydrochloride promotes the reaction [2,3,5-(triglutathion-S-yl)hydroquinone results in increased cleavage of CASP8 protein] (PMID 22523229)
- N-(oxo-5,6-dihydrophenanthridin-2-yl)-N,N-dimethylacetamide hydrochloride inhibits the reaction [2,3,5-(triglutathion-S-yl)hydroquinone results in increased cleavage of CASP9 protein] (PMID 22523229)
- Lithium Chloride inhibits the reaction [2,3,5-(triglutathion-S-yl)hydroquinone results in decreased expression of GSK3B protein modified form] (PMID 30703377)
- 2,3,5-(triglutathion-S-yl)hydroquinone affects the localization of and results in decreased phosphorylation of GTF2I protein (PMID 31165168)
- [2,3,5-(triglutathion-S-yl)hydroquinone results in increased abundance of Reactive Oxygen Species] which affects the activity of GTF2I protein (PMID 31165168)
- Acetylcysteine inhibits the reaction [2,3,5-(triglutathion-S-yl)hydroquinone results in increased phosphorylation of H2AX protein] (PMID 21135414)
- 2-(2-amino-3-methoxyphenyl)-4H-1-benzopyran-4-one inhibits the reaction [2,3,5-(triglutathion-S-yl)hydroquinone results in increased phosphorylation of and results in increased activity of MAPK1 protein] (PMID 21135414)
- 2,3,5-(triglutathion-S-yl)hydroquinone results in increased phosphorylation of and results in increased activity of MAPK1 protein (PMID 21135414)
- Reactive Oxygen Species affects the reaction [2,3,5-(triglutathion-S-yl)hydroquinone results in increased phosphorylation of and results in increased activity of MAPK1 protein] (PMID 21135414)
- 2-(2-amino-3-methoxyphenyl)-4H-1-benzopyran-4-one inhibits the reaction [2,3,5-(triglutathion-S-yl)hydroquinone results in increased phosphorylation of and results in increased activity of MAPK3 protein] (PMID 21135414)
- 2,3,5-(triglutathion-S-yl)hydroquinone results in increased phosphorylation of and results in increased activity of MAPK3 protein (PMID 21135414)
- Reactive Oxygen Species affects the reaction [2,3,5-(triglutathion-S-yl)hydroquinone results in increased phosphorylation of and results in increased activity of MAPK3 protein] (PMID 21135414)
- 2,3,5-(triglutathion-S-yl)hydroquinone results in increased phosphorylation of and results in increased activity of MAPK8 protein (PMID 21135414)
- Acetylcysteine inhibits the reaction [2,3,5-(triglutathion-S-yl)hydroquinone results in increased phosphorylation of and results in increased activity of MAPK8 protein] (PMID 21135414)
- Reactive Oxygen Species affects the reaction [2,3,5-(triglutathion-S-yl)hydroquinone results in increased phosphorylation of and results in increased activity of MAPK8 protein] (PMID 21135414)
- 2,3,5-(triglutathion-S-yl)hydroquinone results in increased phosphorylation of and results in increased activity of MAPK9 protein (PMID 21135414)
- Acetylcysteine inhibits the reaction [2,3,5-(triglutathion-S-yl)hydroquinone results in increased phosphorylation of and results in increased activity of MAPK9 protein] (PMID 21135414)
- Reactive Oxygen Species affects the reaction [2,3,5-(triglutathion-S-yl)hydroquinone results in increased phosphorylation of and results in increased activity of MAPK9 protein] (PMID 21135414)
- 1,2-bis(2-aminophenoxy)ethane-N,N,N',N'-tetraacetic acid inhibits the reaction [2,3,5-(triglutathion-S-yl)hydroquinone results in increased activity of PARP1 protein] (PMID 24752504)
- [2,3,5-(triglutathion-S-yl)hydroquinone results in increased abundance of Reactive Oxygen Species] which results in increased activity of PARP1 protein (PMID 24752504, 28525621, 31165168)

Effects on cell and tissue processes:
- 2,3,5-(triglutathion-S-yl)hydroquinone results in increased ATP metabolic process, in HL-60 Cells (PMID 22523229)
- [2,3,5-(triglutathion-S-yl)hydroquinone results in increased ATP metabolic process] which results in decreased abundance of Adenosine Triphosphate, in HL-60 Cells (PMID 22523229)
- 1,2-bis(2-aminophenoxy)ethane-N,N,N',N'-tetraacetic acid inhibits the reaction [2,3,5-(triglutathion-S-yl)hydroquinone results in increased cell death], in Kidney Tubules, Proximal, Epithelial Cells, Cell Line (PMID 24752504)
- [[2,3,5-(triglutathion-S-yl)hydroquinone results in increased abundance of Reactive Oxygen Species] which results in increased activity of PARP1 protein] which results in increased cell death, in Kidney Tubules, Proximal, Epithelial Cells, Cell Line (PMID 24752504)
- 2,3,5-(triglutathion-S-yl)hydroquinone results in increased cell death, in Kidney Tubules, Proximal, Epithelial Cells, Cell Line (PMID 24752504)
- N-(oxo-5,6-dihydrophenanthridin-2-yl)-N,N-dimethylacetamide hydrochloride inhibits the reaction [2,3,5-(triglutathion-S-yl)hydroquinone results in increased cell death], in Kidney Tubules, Proximal, Epithelial Cells, Cell Line (PMID 24752504)
- 2,3,5-(triglutathion-S-yl)hydroquinone results in decreased cellular metabolic process, in Kidney Tubules, Proximal, Epithelial Cells, Cell Line (PMID 30976846)
- 2,3,5-(triglutathion-S-yl)hydroquinone results in decreased cellular metabolic process, in Liver, Epithelial Cells, Cell Line (PMID 30976846)
- Acetylcysteine inhibits the reaction [2,3,5-(triglutathion-S-yl)hydroquinone results in decreased cellular metabolic process], in Kidney Tubules, Proximal, Epithelial Cells, Cell Line (PMID 30976846)
- Acetylcysteine inhibits the reaction [2,3,5-(triglutathion-S-yl)hydroquinone results in decreased cellular metabolic process], in Liver, Epithelial Cells, Cell Line (PMID 30976846)
- 2,3,5-(triglutathion-S-yl)hydroquinone results in increased NAD metabolic process, in HL-60 Cells (PMID 22523229)
- [2,3,5-(triglutathion-S-yl)hydroquinone results in increased NAD metabolic process] which results in decreased abundance of NAD, in HL-60 Cells (PMID 22523229)
- 2,3,5-(triglutathion-S-yl)hydroquinone results in increased positive regulation of apoptotic DNA fragmentation, in HL-60 Cells (PMID 22523229)
- benzyloxycarbonylvalyl-alanyl-aspartyl fluoromethyl ketone inhibits the reaction [2,3,5-(triglutathion-S-yl)hydroquinone results in increased positive regulation of apoptotic process], in HL-60 Cells (PMID 22523229)
- N-(oxo-5,6-dihydrophenanthridin-2-yl)-N,N-dimethylacetamide hydrochloride promotes the reaction [benzyloxycarbonylvalyl-alanyl-aspartyl fluoromethyl ketone inhibits the reaction [2,3,5-(triglutathion-S-yl)hydroquinone results in increased positive regulation of apoptotic process]], in HL-60 Cells (PMID 22523229)
- 2,3,5-(triglutathion-S-yl)hydroquinone results in increased positive regulation of cell death, in Kidney Tubules, Proximal, Epithelial Cells, Cell Line (PMID 31165168)
- 2,3,5-(triglutathion-S-yl)hydroquinone results in increased positive regulation of JNK cascade, in HL-60 Cells (PMID 22523229)
- N-(oxo-5,6-dihydrophenanthridin-2-yl)-N,N-dimethylacetamide hydrochloride promotes the reaction [2,3,5-(triglutathion-S-yl)hydroquinone results in increased positive regulation of JNK cascade], in HL-60 Cells (PMID 22523229)
- [[2,3,5-(triglutathion-S-yl)hydroquinone results in increased abundance of Reactive Oxygen Species] which results in increased activity of PARP1 protein] which results in increased positive regulation of necrotic cell death, in Kidney Tubules, Proximal, Epithelial Cells, Cell Line (PMID 28525621)
- 2,3,5-(triglutathion-S-yl)hydroquinone results in increased positive regulation of p38MAPK cascade, in HL-60 Cells (PMID 22523229)
- N-(oxo-5,6-dihydrophenanthridin-2-yl)-N,N-dimethylacetamide hydrochloride promotes the reaction [2,3,5-(triglutathion-S-yl)hydroquinone results in increased positive regulation of p38MAPK cascade], in HL-60 Cells (PMID 22523229)
- 2,3,5-(triglutathion-S-yl)hydroquinone results in increased positive regulation of protein import into nucleus, in HL-60 Cells (PMID 22523229)
- [2,3,5-(triglutathion-S-yl)hydroquinone results in increased positive regulation of protein import into nucleus] which affects the localization of AIFM1 protein, in HL-60 Cells (PMID 22523229)
- N-(oxo-5,6-dihydrophenanthridin-2-yl)-N,N-dimethylacetamide hydrochloride inhibits the reaction [2,3,5-(triglutathion-S-yl)hydroquinone results in increased positive regulation of protein import into nucleus], in HL-60 Cells (PMID 22523229)
- N-(oxo-5,6-dihydrophenanthridin-2-yl)-N,N-dimethylacetamide hydrochloride inhibits the reaction [[2,3,5-(triglutathion-S-yl)hydroquinone results in increased positive regulation of protein import into nucleus] which affects the localization of AIFM1 protein], in HL-60 Cells (PMID 22523229)
- 2,3,5-(triglutathion-S-yl)hydroquinone results in increased positive regulation of reactive oxygen species biosynthetic process, in HL-60 Cells (PMID 22523229)
- 2,3,5-(triglutathion-S-yl)hydroquinone results in increased positive regulation of release of cytochrome c from mitochondria, in HL-60 Cells (PMID 22523229)
- N-(oxo-5,6-dihydrophenanthridin-2-yl)-N,N-dimethylacetamide hydrochloride inhibits the reaction [2,3,5-(triglutathion-S-yl)hydroquinone results in increased positive regulation of release of cytochrome c from mitochondria], in HL-60 Cells (PMID 22523229)
- 2,3,5-(triglutathion-S-yl)hydroquinone results in increased protein poly-ADP-ribosylation, in HL-60 Cells (PMID 22523229)
- N-(oxo-5,6-dihydrophenanthridin-2-yl)-N,N-dimethylacetamide hydrochloride inhibits the reaction [2,3,5-(triglutathion-S-yl)hydroquinone results in increased protein poly-ADP-ribosylation], in HL-60 Cells (PMID 22523229)
- 2,3,5-(triglutathion-S-yl)hydroquinone results in increased reactive oxygen species biosynthetic process, in Liver, Epithelial Cells, Cell Line, Intracellular Space (PMID 30976846)
- [2,3,5-(triglutathion-S-yl)hydroquinone results in increased reactive oxygen species biosynthetic process] which results in increased abundance of Reactive Oxygen Species, in Liver, Epithelial Cells, Cell Line, Intracellular Space (PMID 30976846)
- Acetylcysteine inhibits the reaction [[2,3,5-(triglutathion-S-yl)hydroquinone results in increased reactive oxygen species biosynthetic process] which results in increased abundance of Reactive Oxygen Species], in Liver, Epithelial Cells, Cell Line, Intracellular Space (PMID 30976846)
- 2,3,5-(triglutathion-S-yl)hydroquinone affects regulation of cytosolic calcium ion concentration, in Kidney Tubules, Proximal, Epithelial Cells, Cell Line (PMID 31165168)
- 2,3,5-(triglutathion-S-yl)hydroquinone affects regulation of protein ADP-ribosylation, in Kidney Tubules, Proximal, Epithelial Cells, Cell Line (PMID 31165168)
- 2,3,5-(triglutathion-S-yl)hydroquinone affects regulation of store-operated calcium entry, in Kidney Tubules, Proximal, Epithelial Cells, Cell Line (PMID 31165168)
